A drug

Efficacy
* Diagnostic aid (hepatobiliary function determination), Radioactive agent

The drug described above: Technetium Tc 99m disofenin (USP)
KEGG drug D06031
Also called: Hepatolite (TN)

Classification
* Anatomical Therapeutic Chemical (ATC) classification > V VARIOUS > V09 DIAGNOSTIC RADIOPHARMACEUTICALS > V09D HEPATIC AND RETICULO ENDOTHELIAL SYSTEM > V09DA Technetium (99mTc) compounds > V09DA01 Technetium (99mTc) disofenin

Comment
* Component of Hepatolite kit (TN)
* ATC code: V09DA01

Cross-references
* PubChem: 47207689
